Elritercept (USAN/INN)
KEGG drug D12891

## Properties
  Formula: C3380H5146N906O1052S40
  Exact mass: 76538.5857
  Mol weight: 76587.15
  Type: Peptide
  Sequence: GAILGRSETQ ECLFYNANWE LERTNQTGVE RCEGEKDKRL HCYATWRNIS GSIEIVKKGC WLDDFNCYDR TDCVETEENP QVYFCCCEGN MCNEKFSYFP EMEVTQPTSG GGDKTHTCPP CPAPELLGGP SVFLFPPKPK DTLMISRTPE VTCVVVDVSH EDPEVKFNWY VDGVEVHNAK TKPREEQYNS TYRVVSVLTV LHQDWLNGKE YKCKVSNKAL PAPIEKTISK AKGQPREPQV YTLPPSRDEL TKNQVSLTCL VKGFYPSDIA VEWESNGQPE NNYKTTPPVL DSDGSFFLYS KLTVDKSRWQ QGNVFSCSVM HEALHNHYTQ KSLSLSPG (Disulfide bridge: 12-42, 32-60, 67-86, 73-85, 87-92, 118-118', 121-121', 153-213, 259-317, 12'-42', 32'-60', 67'-86', 73'-85', 87'-92', 153'-213', 259'-317)

## Efficacy
  Antineoplastic, Hematopoietic

## Targets
  ACVR2A

## Pathways of the targets
  Cytokine-cytokine receptor interaction (hsa04060)
  TGF-beta signaling pathway (hsa04350)
  Signaling pathways regulating pluripotency of stem cells (hsa04550)

## Classification
  Target-based classification of drugs > Protein kinases > Receptor serine/threonine kinases (RSTK) > TGFBR2 family > ACVR2A

## Comment
  Treatment of myelodysplastic syndromes and myelofibrosis

## Cross-references
  CAS: 2727114-26-1
  PubChem: 497621304
